MNXR178587: RXN4KF-57.c

Reaction: oryzalexin F = ent-sandaracopimaradiene-3alpha-ol
Not balanced or not checked.
Compounds:
- oryzalexin F (MNXM159058; metacycM:CPD-16615), C20H32O2, charge 0, SMILES C=C[C@@]1(C)C=C2CC[C@@H]3C(C)(CO)[C@H](O)CC[C@@]3(C)[C@@H]2CC1
- ent-sandaracopimaradiene-3alpha-ol (MNXM511770; seedM:cpd28879)

The same reaction in each source database:
- ModelSEED rxn28870 (RXN4KF-57.c): ent-sandaracopimaradiene-3alpha-ol = oryzalexin F
